Pathway figure: Gut microbiota-driven osteoporotic mechanisms
Paper: The gut microbiota in osteoporosis: dual roles and therapeutic prospects. Xingwen Xie, et al. Front Immunol. 2025;16(NA). PMC12434086, F2
Candidate Homo sapiens genes, from OCR of the figure and alias matching: IL17A, IL22, IL10, TGFB1, TGFB2, TGFB3, TNFSF11, TNF, CSF1, CD8A, CD8B, WNT1, WNT2, WNT2B, WNT3, WNT3A, WNT4, WNT6, WNT7A, WNT7B, WNT8A, WNT8B, WNT9A, WNT9B, WNT10A, WNT10B, WNT11, WNT16, WNT5A, WNT5B, CSF3, CXCL1, PTH

Caption: Gut microbiota-driven osteoporotic mechanisms. Microbial dysbiosis promotes pathogenic bacterial expansion, with resulting microorganisms and metabolites orchestrating osteoporotic progression through immune cell modulation, Th17/Treg imbalance, and inflammatory mediator dysregulation. Additionally, microbiota-derived signals drive skeletal catabolism via endocrine pathway perturbations, including estrogen, serotonin, and parathyroid hormone (PTH) dysregulation
